Automatic matches of the figure's words to Homo sapiens gene names (unchecked): PEPC, TKT, GAPDH, RPE

Caption: Calvin (left) and C4-Dicarboxylic acid cycle (right) in S. polyrrhiza 7498 treated by MH for 8 day. Expression variations of some related transcripts are displayed in carbon fixation pathway. Red boxes indicate the up-regulated enzymes in response to MH, green for down-regulated, orange means the enzyme has more transcripts, one or more up-regulated or down-regulated. And white means this enzyme was not found in this study. TKT: transketolase [EC:2.2.1.1], SEBP: sedoheptulose-bisphosphatase [EC:3.1.3.37], PGK: phosphoglycerate kinase [EC:2.7.2.3], GAPDH: glyceraldehyde 3-phosphate dehydrogenase [EC:1.2.1.12], TPI(TIM): triosephosphate isomerase [EC:5.3.1.1], ALDO: fructose-bisphosphate aldolase, class I [EC:4.1.2.13], FBP: fructose-1,6-bisphosphatase I [EC:3.1.3.11], RPI: ribose 5-phosphate isomerase A [EC:5.3.1.6], RPE: ribulose-phosphate 3-epimerase [EC:5.1.3.1]. RBCS: ribulose-bisphosphatecarboxylase small chain [EC:4.1.1.39], GAPA: glyceraldehyde-3-phosphate dehydrogenase (NADP +) (phosphorylating) [EC:1.2.1.13], RPK: phosphoribulokinase [EC:2.7.1.19]. xfp(xpk): xylulose-5-phosphate/fructose-6-phosphate phosphoketolase [EC:4.1.2.9], [4.1.2.22], SHPK: sedoheptulokinase [EC:2.7.1.14], PEPC: phosphoenolpyruvate carboxylase [EC:4.1.1.31], MDH: malate dehydrogenase [EC:1.1.1.37], PPDK: pyruvate, orthophosphate dikinase [EC:2.7.9.1], GOT1: aspartate aminotransferase, cytoplasmic [EC:2.6.1.1], ALT: alanine transaminase [EC:2.6.1.2], phosphoenolpyruvate carboxykinase (ATP) [EC:4.1.1.49], ME(maeB): malate dehydrogenase (oxaloacetate-decarboxylating)(NADP+) [EC:1.1.1.40], [EC:1.1.1.39]: malate dehydrogenase (decarboxylating), [EC:1.1.1.82]: malate dehydrogenase (NADP+)
Paper: Molecular mechanism underlying the effect of maleic hydrazide treatment on starch accumulation in S. polyrrhiza 7498 fronds. Yerong Zhu, et al. Biotechnol Biofuels. 2021;14:99. PMC8056677, F7
Pathway figure: Calvin (left) and C4-Dicarboxylic acid cycle (right) in S
